# Gillessen-Kaesbach-Nishimura syndrome
KEGG disease H02956
Category: Inherited metabolic disorder

Gillessen-Kaesbach-Nishimura syndrome (GIKANIS) is a rare lethal autosomal recessive syndrome with skeletal dysplasia, polycystic kidneys and multiple malformations. It has been reported that mutations in ALG9 cause GIKANIS. ALG9 encodes alpha-1,2-mannosyltransferase, involved in the formation of the lipid-linked oligosaccharide precursor of N-glycosylation.

Genes:
ALG9 (ALG9 alpha-1,2-mannosyltransferase)

Classification:
Human diseases in ICD-11 classification > 05 Endocrine, nutritional or metabolic diseases > Metabolic disorders > Inborn errors of metabolism > 5C54  Inborn errors of glycosylation or other specified protein modification

Cross-references:
ICD-11: 5C54.0
MeSH: C564881
OMIM: 263210

References:
Tham E et al. A novel phenotype in N-glycosylation disorders: Gillessen-Kaesbach-Nishimura skeletal dysplasia due to pathogenic variants in ALG9. Eur J Hum Genet 24:198-207 (2016) doi:10.1038/ejhg.2015.91
Kaymak D et al. Gillessen-Kaesbach-Nishimura syndrome in two fetuses from Turkey. Am J Med Genet A 191:617-623 (2023) doi:10.1002/ajmg.a.63024
